Curated chemical-gene interactions, Comparative Toxicogenomics Database
Organism: Xenopus laevis

Interactions in context:
- 17 alpha-Hydroxyprogesterone Caproate inhibits the reaction [[6-fluorotestosterone co-treated with the compound] binds to and results in increased activity of AR.L protein] (PMID 33049310)
- 17-alpha-Hydroxyprogesterone inhibits the reaction [[6-fluorotestosterone co-treated with the compound] binds to and results in increased activity of AR.L protein] (PMID 33049310)
- 1-hydroxypyrene inhibits the reaction [[6-fluorotestosterone co-treated with the compound] binds to and results in increased activity of AR.L protein] (PMID 33049310)
- 2,2-bis(4-hydroxyphenyl)-1,1,1-trichloroethane inhibits the reaction [[6-fluorotestosterone co-treated with the compound] binds to and results in increased activity of AR.L protein] (PMID 33049310)
- 2,2'-bisphenol F inhibits the reaction [[6-fluorotestosterone co-treated with the compound] binds to and results in increased activity of AR.L protein] (PMID 33049310)
- 2,4,5-trichlorophenol inhibits the reaction [[6-fluorotestosterone co-treated with the compound] binds to and results in increased activity of AR.L protein] (PMID 33049310)
- 2,4,6-triiodophenol inhibits the reaction [[6-fluorotestosterone co-treated with the compound] binds to and results in increased activity of AR.L protein] (PMID 33049310)
- 2,5-di-tert-butylhydroquinone inhibits the reaction [[6-fluorotestosterone co-treated with the compound] binds to and results in increased activity of AR.L protein] (PMID 33049310)
- 2-chloro-4-phenylphenol inhibits the reaction [[6-fluorotestosterone co-treated with the compound] binds to and results in increased activity of AR.L protein] (PMID 33049310)
- 2-tert-butylhydroquinone inhibits the reaction [[6-fluorotestosterone co-treated with the compound] binds to and results in increased activity of AR.L protein] (PMID 33049310)
- 2-tolidine inhibits the reaction [[6-fluorotestosterone co-treated with the compound] binds to and results in increased activity of AR.L protein] (PMID 33049310)
- 3-iodo-2-propynylbutylcarbamate inhibits the reaction [[6-fluorotestosterone co-treated with the compound] binds to and results in increased activity of AR.L protein] (PMID 33049310)
- 3-phenoxybenzylalcohol inhibits the reaction [[6-fluorotestosterone co-treated with the compound] binds to and results in increased activity of AR.L protein] (PMID 33049310)
- 4,4'-dichlorodiphenyl sulfone inhibits the reaction [[6-fluorotestosterone co-treated with the compound] binds to and results in increased activity of AR.L protein] (PMID 33049310)
- 4-cumylphenol inhibits the reaction [[6-fluorotestosterone co-treated with the compound] binds to and results in increased activity of AR.L protein] (PMID 33049310)
- 4-phenylphenol inhibits the reaction [[6-fluorotestosterone co-treated with the compound] binds to and results in increased activity of AR.L protein] (PMID 33049310)
- 4-tert-octylphenol inhibits the reaction [[6-fluorotestosterone co-treated with the compound] binds to and results in increased activity of AR.L protein] (PMID 33049310)
- [6-fluorotestosterone co-treated with the compound] binds to and results in increased activity of AR.L protein (PMID 33049310)
- 7-dimethylamino-4-methylcoumarin inhibits the reaction [[6-fluorotestosterone co-treated with the compound] binds to and results in increased activity of AR.L protein] (PMID 33049310)
- 9,10-Dimethyl-1,2-benzanthracene inhibits the reaction [[6-fluorotestosterone co-treated with the compound] binds to and results in increased activity of AR.L protein] (PMID 33049310)
- 9-phenanthrol inhibits the reaction [[6-fluorotestosterone co-treated with the compound] binds to and results in increased activity of AR.L protein] (PMID 33049310)
- acetochlor inhibits the reaction [[6-fluorotestosterone co-treated with the compound] binds to and results in increased activity of AR.L protein] (PMID 33049310)
- acetyl methyl tetramethyl tetralin inhibits the reaction [[6-fluorotestosterone co-treated with the compound] binds to and results in increased activity of AR.L protein] (PMID 33049310)
- afimoxifene inhibits the reaction [[6-fluorotestosterone co-treated with the compound] binds to and results in increased activity of AR.L protein] (PMID 33049310)
- alpha-isomethylionone inhibits the reaction [[6-fluorotestosterone co-treated with the compound] binds to and results in increased activity of AR.L protein] (PMID 33049310)
- Androstenedione inhibits the reaction [[6-fluorotestosterone co-treated with the compound] binds to and results in increased activity of AR.L protein] (PMID 33049310)
- Apigenin inhibits the reaction [[6-fluorotestosterone co-treated with the compound] binds to and results in increased activity of AR.L protein] (PMID 33049310)
- atraric acid inhibits the reaction [[6-fluorotestosterone co-treated with the compound] binds to and results in increased activity of AR.L protein] (PMID 33049310)
- Azinphosmethyl inhibits the reaction [[6-fluorotestosterone co-treated with the compound] binds to and results in increased activity of AR.L protein] (PMID 33049310)
- bicalutamide inhibits the reaction [[6-fluorotestosterone co-treated with the compound] binds to and results in increased activity of AR.L protein] (PMID 33049310)
- bifenthrin inhibits the reaction [[6-fluorotestosterone co-treated with the compound] binds to and results in increased activity of AR.L protein] (PMID 33049310)
- bisphenol AF inhibits the reaction [[6-fluorotestosterone co-treated with the compound] binds to and results in increased activity of AR.L protein] (PMID 33049310)
- bisphenol A inhibits the reaction [[6-fluorotestosterone co-treated with the compound] binds to and results in increased activity of AR.L protein] (PMID 33049310)
- bromadiolone inhibits the reaction [[6-fluorotestosterone co-treated with the compound] binds to and results in increased activity of AR.L protein] (PMID 33049310)
- bromuconazole inhibits the reaction [[6-fluorotestosterone co-treated with the compound] binds to and results in increased activity of AR.L protein] (PMID 33049310)
- butylbenzyl phthalate inhibits the reaction [[6-fluorotestosterone co-treated with the compound] binds to and results in increased activity of AR.L protein] (PMID 33049310)
- butylphen inhibits the reaction [[6-fluorotestosterone co-treated with the compound] binds to and results in increased activity of AR.L protein] (PMID 33049310)
- chlorobenzilate inhibits the reaction [[6-fluorotestosterone co-treated with the compound] binds to and results in increased activity of AR.L protein] (PMID 33049310)
- chloroxylenol inhibits the reaction [[6-fluorotestosterone co-treated with the compound] binds to and results in increased activity of AR.L protein] (PMID 33049310)
- Clomiphene inhibits the reaction [[6-fluorotestosterone co-treated with the compound] binds to and results in increased activity of AR.L protein] (PMID 33049310)
- clorophene inhibits the reaction [[6-fluorotestosterone co-treated with the compound] binds to and results in increased activity of AR.L protein] (PMID 33049310)
- Coumaphos inhibits the reaction [[6-fluorotestosterone co-treated with the compound] binds to and results in increased activity of AR.L protein] (PMID 33049310)
- cyfluthrin inhibits the reaction [[6-fluorotestosterone co-treated with the compound] binds to and results in increased activity of AR.L protein] (PMID 33049310)
- cypermethrin inhibits the reaction [[6-fluorotestosterone co-treated with the compound] binds to and results in increased activity of AR.L protein] (PMID 33049310)
- Cyproterone Acetate inhibits the reaction [[6-fluorotestosterone co-treated with the compound] binds to and results in increased activity of AR.L protein] (PMID 33049310)
- d,d-T80-prallethrin inhibits the reaction [[6-fluorotestosterone co-treated with the compound] binds to and results in increased activity of AR.L protein] (PMID 33049310)
- DDT inhibits the reaction [[6-fluorotestosterone co-treated with the compound] binds to and results in increased activity of AR.L protein] (PMID 33049310)
- Dehydroepiandrosterone inhibits the reaction [[6-fluorotestosterone co-treated with the compound] binds to and results in increased activity of AR.L protein] (PMID 33049310)
- devrinol inhibits the reaction [[6-fluorotestosterone co-treated with the compound] binds to and results in increased activity of AR.L protein] (PMID 33049310)
- diallyl phthalate inhibits the reaction [[6-fluorotestosterone co-treated with the compound] binds to and results in increased activity of AR.L protein] (PMID 33049310)
- Dibutyl Phthalate inhibits the reaction [[6-fluorotestosterone co-treated with the compound] binds to and results in increased activity of AR.L protein] (PMID 33049310)
- Dichlorodiphenyldichloroethane inhibits the reaction [[6-fluorotestosterone co-treated with the compound] binds to and results in increased activity of AR.L protein] (PMID 33049310)
- Dichlorodiphenyl Dichloroethylene inhibits the reaction [[6-fluorotestosterone co-treated with the compound] binds to and results in increased activity of AR.L protein] (PMID 33049310)
- dicloran inhibits the reaction [[6-fluorotestosterone co-treated with the compound] binds to and results in increased activity of AR.L protein] (PMID 33049310)
- Diethylstilbestrol inhibits the reaction [[6-fluorotestosterone co-treated with the compound] binds to and results in increased activity of AR.L protein] (PMID 33049310)
- dimethomorph inhibits the reaction [[6-fluorotestosterone co-treated with the compound] binds to and results in increased activity of AR.L protein] (PMID 33049310)
- diniconazole inhibits the reaction [[6-fluorotestosterone co-treated with the compound] binds to and results in increased activity of AR.L protein] (PMID 33049310)
- di-n-pentyl phthalate inhibits the reaction [[6-fluorotestosterone co-treated with the compound] binds to and results in increased activity of AR.L protein] (PMID 33049310)
- diphenyl phosphite inhibits the reaction [[6-fluorotestosterone co-treated with the compound] binds to and results in increased activity of AR.L protein] (PMID 33049310)
- Disulfiram inhibits the reaction [[6-fluorotestosterone co-treated with the compound] binds to and results in increased activity of AR.L protein] (PMID 33049310)
- dithiopyr inhibits the reaction [[6-fluorotestosterone co-treated with the compound] binds to and results in increased activity of AR.L protein] (PMID 33049310)
- Diuron inhibits the reaction [[6-fluorotestosterone co-treated with the compound] binds to and results in increased activity of AR.L protein] (PMID 33049310)
- Endosulfan inhibits the reaction [[6-fluorotestosterone co-treated with the compound] binds to and results in increased activity of AR.L protein] (PMID 33049310)
- enilconazole inhibits the reaction [[6-fluorotestosterone co-treated with the compound] binds to and results in increased activity of AR.L protein] (PMID 33049310)
- Equilin inhibits the reaction [[6-fluorotestosterone co-treated with the compound] binds to and results in increased activity of AR.L protein] (PMID 33049310)
- Estriol inhibits the reaction [[6-fluorotestosterone co-treated with the compound] binds to and results in increased activity of AR.L protein] (PMID 33049310)
- Estrone inhibits the reaction [[6-fluorotestosterone co-treated with the compound] binds to and results in increased activity of AR.L protein] (PMID 33049310)
- ethafluralin inhibits the reaction [[6-fluorotestosterone co-treated with the compound] binds to and results in increased activity of AR.L protein] (PMID 33049310)
- Ethinyl Estradiol inhibits the reaction [[6-fluorotestosterone co-treated with the compound] binds to and results in increased activity of AR.L protein] (PMID 33049310)
- Fadrozole inhibits the reaction [[6-fluorotestosterone co-treated with the compound] binds to and results in increased activity of AR.L protein] (PMID 33049310)
- fenamiphos inhibits the reaction [[6-fluorotestosterone co-treated with the compound] binds to and results in increased activity of AR.L protein] (PMID 33049310)
- fenarimol inhibits the reaction [[6-fluorotestosterone co-treated with the compound] binds to and results in increased activity of AR.L protein] (PMID 33049310)
- Fenitrothion inhibits the reaction [[6-fluorotestosterone co-treated with the compound] binds to and results in increased activity of AR.L protein] (PMID 33049310)
- Fenthion inhibits the reaction [[6-fluorotestosterone co-treated with the compound] binds to and results in increased activity of AR.L protein] (PMID 33049310)
- Finasteride inhibits the reaction [[6-fluorotestosterone co-treated with the compound] binds to and results in increased activity of AR.L protein] (PMID 33049310)
- fludioxonil inhibits the reaction [[6-fluorotestosterone co-treated with the compound] binds to and results in increased activity of AR.L protein] (PMID 33049310)
- flumetralin inhibits the reaction [[6-fluorotestosterone co-treated with the compound] binds to and results in increased activity of AR.L protein] (PMID 33049310)
- fluoranthene inhibits the reaction [[6-fluorotestosterone co-treated with the compound] binds to and results in increased activity of AR.L protein] (PMID 33049310)
- Flutamide inhibits the reaction [[6-fluorotestosterone co-treated with the compound] binds to and results in increased activity of AR.L protein] (PMID 33049310)
- Genistein inhibits the reaction [[6-fluorotestosterone co-treated with the compound] binds to and results in increased activity of AR.L protein] (PMID 33049310)
- hydroxyflutamide inhibits the reaction [[6-fluorotestosterone co-treated with the compound] binds to and results in increased activity of AR.L protein] (PMID 33049310)
- iprodione inhibits the reaction [[6-fluorotestosterone co-treated with the compound] binds to and results in increased activity of AR.L protein] (PMID 33049310)
- Linuron inhibits the reaction [[6-fluorotestosterone co-treated with the compound] binds to and results in increased activity of AR.L protein] (PMID 33049310)
- Melengestrol Acetate inhibits the reaction [[6-fluorotestosterone co-treated with the compound] binds to and results in increased activity of AR.L protein] (PMID 33049310)
- Mestranol inhibits the reaction [[6-fluorotestosterone co-treated with the compound] binds to and results in increased activity of AR.L protein] (PMID 33049310)
- metconazole inhibits the reaction [[6-fluorotestosterone co-treated with the compound] binds to and results in increased activity of AR.L protein] (PMID 33049310)
- Metformin inhibits the reaction [[6-fluorotestosterone co-treated with the compound] binds to and results in increased activity of AR.L protein] (PMID 33049310)
- Methoxychlor inhibits the reaction [[6-fluorotestosterone co-treated with the compound] binds to and results in increased activity of AR.L protein] (PMID 33049310)
- Methyl Parathion inhibits the reaction [[6-fluorotestosterone co-treated with the compound] binds to and results in increased activity of AR.L protein] (PMID 33049310)
- metolachlor inhibits the reaction [[6-fluorotestosterone co-treated with the compound] binds to and results in increased activity of AR.L protein] (PMID 33049310)
- Mitotane inhibits the reaction [[6-fluorotestosterone co-treated with the compound] binds to and results in increased activity of AR.L protein] (PMID 33049310)
- N-(2-ethylhexyl)-5-norbornene-2,3-dicarboxamide inhibits the reaction [[6-fluorotestosterone co-treated with the compound] binds to and results in increased activity of AR.L protein] (PMID 33049310)
- nilutamide inhibits the reaction [[6-fluorotestosterone co-treated with the compound] binds to and results in increased activity of AR.L protein] (PMID 33049310)
- nitrofen inhibits the reaction [[6-fluorotestosterone co-treated with the compound] binds to and results in increased activity of AR.L protein] (PMID 33049310)
- nonylphenol inhibits the reaction [[6-fluorotestosterone co-treated with the compound] binds to and results in increased activity of AR.L protein] (PMID 33049310)
- the compound binds to and results in increased activity of AR.L protein (PMID 33049310)
- the compound inhibits the reaction [[6-fluorotestosterone co-treated with the compound] binds to and results in increased activity of AR.L protein] (PMID 33049310)
- o,p'-DDT inhibits the reaction [[6-fluorotestosterone co-treated with the compound] binds to and results in increased activity of AR.L protein] (PMID 33049310)
- oryzalin inhibits the reaction [[6-fluorotestosterone co-treated with the compound] binds to and results in increased activity of AR.L protein] (PMID 33049310)
- oxybenzone inhibits the reaction [[6-fluorotestosterone co-treated with the compound] binds to and results in increased activity of AR.L protein] (PMID 33049310)
- pendimethalin inhibits the reaction [[6-fluorotestosterone co-treated with the compound] binds to and results in increased activity of AR.L protein] (PMID 33049310)
- perfluorooctane sulfonic acid inhibits the reaction [[6-fluorotestosterone co-treated with the compound] binds to and results in increased activity of AR.L protein] (PMID 33049310)
- Permethrin inhibits the reaction [[6-fluorotestosterone co-treated with the compound] binds to and results in increased activity of AR.L protein] (PMID 33049310)
- phenanthrene inhibits the reaction [[6-fluorotestosterone co-treated with the compound] binds to and results in increased activity of AR.L protein] (PMID 33049310)
- phenothiazine inhibits the reaction [[6-fluorotestosterone co-treated with the compound] binds to and results in increased activity of AR.L protein] (PMID 33049310)
- phosalone inhibits the reaction [[6-fluorotestosterone co-treated with the compound] binds to and results in increased activity of AR.L protein] (PMID 33049310)
- phoxim inhibits the reaction [[6-fluorotestosterone co-treated with the compound] binds to and results in increased activity of AR.L protein] (PMID 33049310)
- prochloraz inhibits the reaction [[6-fluorotestosterone co-treated with the compound] binds to and results in increased activity of AR.L protein] (PMID 33049310)
- procymidone inhibits the reaction [[6-fluorotestosterone co-treated with the compound] binds to and results in increased activity of AR.L protein] (PMID 33049310)
- pronamide inhibits the reaction [[6-fluorotestosterone co-treated with the compound] binds to and results in increased activity of AR.L protein] (PMID 33049310)
- Propanil inhibits the reaction [[6-fluorotestosterone co-treated with the compound] binds to and results in increased activity of AR.L protein] (PMID 33049310)
- propiconazole inhibits the reaction [[6-fluorotestosterone co-treated with the compound] binds to and results in increased activity of AR.L protein] (PMID 33049310)
- p-tert-amylphenol inhibits the reaction [[6-fluorotestosterone co-treated with the compound] binds to and results in increased activity of AR.L protein] (PMID 33049310)
- pyrachlostrobin inhibits the reaction [[6-fluorotestosterone co-treated with the compound] binds to and results in increased activity of AR.L protein] (PMID 33049310)
- pyrene inhibits the reaction [[6-fluorotestosterone co-treated with the compound] binds to and results in increased activity of AR.L protein] (PMID 33049310)
- S-methyl benzo(1,2,3)thiadiazole-7-carbothioate inhibits the reaction [[6-fluorotestosterone co-treated with the compound] binds to and results in increased activity of AR.L protein] (PMID 33049310)
- Spironolactone inhibits the reaction [[6-fluorotestosterone co-treated with the compound] binds to and results in increased activity of AR.L protein] (PMID 33049310)
- Tamoxifen inhibits the reaction [[6-fluorotestosterone co-treated with the compound] binds to and results in increased activity of AR.L protein] (PMID 33049310)
- tebuconazole inhibits the reaction [[6-fluorotestosterone co-treated with the compound] binds to and results in increased activity of AR.L protein] (PMID 33049310)
- tetrachlorodian inhibits the reaction [[6-fluorotestosterone co-treated with the compound] binds to and results in increased activity of AR.L protein] (PMID 33049310)
- Tetrachlorvinphos inhibits the reaction [[6-fluorotestosterone co-treated with the compound] binds to and results in increased activity of AR.L protein] (PMID 33049310)
- tributyl phosphate inhibits the reaction [[6-fluorotestosterone co-treated with the compound] binds to and results in increased activity of AR.L protein] (PMID 33049310)
- tributyltin inhibits the reaction [[6-fluorotestosterone co-treated with the compound] binds to and results in increased activity of AR.L protein] (PMID 33049310)
- Triclosan inhibits the reaction [[6-fluorotestosterone co-treated with the compound] binds to and results in increased activity of AR.L protein] (PMID 33049310)
- triflumizol inhibits the reaction [[6-fluorotestosterone co-treated with the compound] binds to and results in increased activity of AR.L protein] (PMID 33049310)
- Trifluralin inhibits the reaction [[6-fluorotestosterone co-treated with the compound] binds to and results in increased activity of AR.L protein] (PMID 33049310)
- Triiodothyronine inhibits the reaction [[6-fluorotestosterone co-treated with the compound] binds to and results in increased activity of AR.L protein] (PMID 33049310)
- triphenyl phosphate inhibits the reaction [[6-fluorotestosterone co-treated with the compound] binds to and results in increased activity of AR.L protein] (PMID 33049310)
- triphenyltin chloride inhibits the reaction [[6-fluorotestosterone co-treated with the compound] binds to and results in increased activity of AR.L protein] (PMID 33049310)
- tris(1,3-dichloro-2-propyl)phosphate inhibits the reaction [[6-fluorotestosterone co-treated with the compound] binds to and results in increased activity of AR.L protein] (PMID 33049310)
- triticonazole inhibits the reaction [[6-fluorotestosterone co-treated with the compound] binds to and results in increased activity of AR.L protein] (PMID 33049310)
- vinclozolin inhibits the reaction [[6-fluorotestosterone co-treated with the compound] binds to and results in increased activity of AR.L protein] (PMID 33049310)
- Zearalenone inhibits the reaction [[6-fluorotestosterone co-treated with the compound] binds to and results in increased activity of AR.L protein] (PMID 33049310)

Compound: Norgestrel (MeSH D009644)
